# secreted peptidase inhibitor
Organism: Homo sapiens
Source: OmniPath, functional category of intercellular communication

Members (51):
, CST1, CST11, CST2, CST3, CST4, CST5, CST6, CST7, CST8, CST9, CST9L, CSTL1, EPPIN, ITIH1, ITIH2, ITIH3, ITIH4, ITIH5, ITIH6, PI3, SERPINA1, SLPI, SPINK1, SPINK13, SPINK14, SPINK2, SPINK4, SPINK5, SPINK6, SPINK7, SPINK8, SPINK9, TIMP1, TIMP2, TIMP3, TIMP4, WFDC1, WFDC10A, WFDC10B, WFDC11, WFDC12, WFDC13, WFDC2, WFDC3, WFDC5, WFDC6, WFDC8, WFDC9, WFIKKN1
WFIKKN2